iJN678: Aminosugars metabolism
Organism: Synechocystis sp. PCC 6803
6 reactions and 6 genes.

1. Glucosamine-1-phosphate N-acetyltransferase (G1PACT), EC 2.3.1.4, 2.3.1.157
   Acetyl-CoA + D-Glucosamine 1-phosphate -> N-Acetyl-D-glucosamine 1-phosphate + CoA + H+  (cytosol)
   Genes: glmU

2. UDP-N-acetylglucosamine diphosphorylase (UAGDP), EC 2.7.7.23
   N-Acetyl-D-glucosamine 1-phosphate + H+ + UTP -> Diphosphate + UDP-N-acetyl-D-glucosamine  (cytosol)
   Genes: glmU

3. UDP-N-acetyl-D-glucosamine 2-epimerase (Hydrolysis) (UAG2EMA), EC 5.1.3.7, 5.1.3.14, 3.2.1.183
   H2O + UDP-N-acetyl-D-glucosamine <-> N-Acetyl-D-mannosamine + H+ + UDP  (cytosol)
   Genes: slr0624

4. UDP-N-acetylglucosamine 1-carboxyvinyltransferase (UAGCVT), EC 2.5.1.7
   Phosphoenolpyruvate + UDP-N-acetyl-D-glucosamine -> Phosphate + UDP-N-acetyl-3-O-(1-carboxyvinyl)-D-glucosamine  (cytosol)
   Genes: murZ

5. UDP-N-acetylenolpyruvoylglucosamine reductase (UAPGR), EC 1.3.1.98
   H+ + NADPH + UDP-N-acetyl-3-O-(1-carboxyvinyl)-D-glucosamine -> NADP+ + UDP-N-acetylmuramate  (cytosol)
   Genes: slr1424

6. Phosphoglucosamine mutase (PGAMT), EC 5.4.2.10
   D-Glucosamine 1-phosphate <-> D-Glucosamine 6-phosphate  (cytosol)
   Genes: pgm or sll1758